Hydrogen Peroxide (part 17 of 23)
Homo sapiens, Comparative Toxicogenomics Database, MeSH D006861

- vanillin inhibits the reaction [[Cadmium Chloride affects hydrogen peroxide metabolic process] which results in increased abundance of Hydrogen Peroxide], in Erythrocytes (PMID 37336463)
- Vitamin E inhibits the reaction [Arachidonic Acid promotes the reaction [[CYP2E1 protein affects hydrogen peroxide metabolic process] which results in increased abundance of Hydrogen Peroxide]], in Hep G2 Cells, Intracellular Space (PMID 22486562)
- [Vitamin K 3 affects hydrogen peroxide metabolic process] which results in increased abundance of Hydrogen Peroxide, in Neurons, Cell Line, Tumor (PMID 34029635)
- [Vitamin K 3 affects hydrogen peroxide metabolic process] which results in increased abundance of Hydrogen Peroxide, in Trophoblasts, Cell Line, Tumor (PMID 36336211)
- 1-Methyl-4-phenylpyridinium promotes the reaction [Hydrogen Peroxide results in increased inorganic cation import across plasma membrane], in Neural Stem Cells, Cell Line, Tumor (PMID 27957685)
- 4-amylcinnamoylanthranilic acid inhibits the reaction [1-Methyl-4-phenylpyridinium promotes the reaction [Hydrogen Peroxide results in increased inorganic cation import across plasma membrane]], in Neural Stem Cells, Cell Line, Tumor (PMID 27957685)
- 4-amylcinnamoylanthranilic acid inhibits the reaction [Hydrogen Peroxide results in increased inorganic cation import across plasma membrane], in Neural Stem Cells, Cell Line, Tumor (PMID 27957685)
- Acetylcysteine inhibits the reaction [1-Methyl-4-phenylpyridinium promotes the reaction [Hydrogen Peroxide results in increased inorganic cation import across plasma membrane]], in Neural Stem Cells, Cell Line, Tumor (PMID 27957685)
- Flufenamic Acid inhibits the reaction [1-Methyl-4-phenylpyridinium promotes the reaction [Hydrogen Peroxide results in increased inorganic cation import across plasma membrane]], in Neural Stem Cells, Cell Line, Tumor (PMID 27957685)
- Flufenamic Acid inhibits the reaction [Hydrogen Peroxide results in increased inorganic cation import across plasma membrane], in Neural Stem Cells, Cell Line, Tumor (PMID 27957685)
- Hydrogen Peroxide results in increased inorganic cation import across plasma membrane, in Neural Stem Cells, Cell Line, Tumor (PMID 27957685)
- Resveratrol inhibits the reaction [1-Methyl-4-phenylpyridinium promotes the reaction [Hydrogen Peroxide results in increased inorganic cation import across plasma membrane]], in Neural Stem Cells, Cell Line, Tumor (PMID 27957685)
- TRPM2 protein promotes the reaction [1-Methyl-4-phenylpyridinium promotes the reaction [Hydrogen Peroxide results in increased inorganic cation import across plasma membrane]], in Neural Stem Cells, Cell Line, Tumor (PMID 27957685)
- TRPM2 protein promotes the reaction [Hydrogen Peroxide results in increased inorganic cation import across plasma membrane], in Neural Stem Cells, Cell Line, Tumor (PMID 27957685)
- alpha-Tocopherol inhibits the reaction [Hydrogen Peroxide results in increased lactate dehydrogenase activity], in HaCaT Cells, Extracellular Fluid (PMID 36058301)
- dendrobine inhibits the reaction [Hydrogen Peroxide results in increased lactate dehydrogenase activity], in HaCaT Cells, Extracellular Fluid (PMID 36058301)
- Hydrogen Peroxide results in increased lactate dehydrogenase activity, in HaCaT Cells, Extracellular Fluid (PMID 36058301)
- Hydrogen Peroxide results in increased lactate dehydrogenase activity, in Human Umbilical Vein Endothelial Cells, Extracellular Fluid (PMID 37648050)
- Hydrogen Peroxide results in increased lactate dehydrogenase activity, in Trophoblasts, Cell Line, Extracellular Fluid (PMID 38574953)
- NFE2L2 protein affects the reaction [dendrobine inhibits the reaction [Hydrogen Peroxide results in increased lactate dehydrogenase activity]], in HaCaT Cells, Extracellular Fluid (PMID 36058301)
- NFE2L2 protein affects the reaction [Hydrogen Peroxide results in increased lactate dehydrogenase activity], in HaCaT Cells, Extracellular Fluid (PMID 36058301)
- Phosphocreatine inhibits the reaction [Hydrogen Peroxide results in increased lactate dehydrogenase activity], in Human Umbilical Vein Endothelial Cells, Extracellular Fluid (PMID 37648050)
- taxifolin inhibits the reaction [Hydrogen Peroxide results in increased lactate dehydrogenase activity], in Trophoblasts, Cell Line, Extracellular Fluid (PMID 38574953)
- Ascorbic Acid inhibits the reaction [[Hydrogen Peroxide affects L-ascorbic acid metabolic process] which results in decreased abundance of Ascorbic Acid], in Fibroblasts, Cells, Cultured (PMID 28285367)
- Hydrogen Peroxide affects L-ascorbic acid metabolic process, in Fibroblasts, Cells, Cultured (PMID 28285367)
- [Hydrogen Peroxide affects L-ascorbic acid metabolic process] which results in decreased abundance of Ascorbic Acid, in Fibroblasts, Cells, Cultured (PMID 28285367)
- Hydrogen Peroxide results in increased lipid biosynthetic process, in Bone Marrow, Stromal Cells, Cells, Cultured (PMID 25130202)
- myricitrin inhibits the reaction [Hydrogen Peroxide results in increased lipid biosynthetic process], in Bone Marrow, Stromal Cells, Cells, Cultured (PMID 25130202)
- Acetylcysteine inhibits the reaction [[Hydrogen Peroxide affects lipid catabolic process] which results in increased abundance of Malondialdehyde], in Retinal Pigment Epithelium, Cell Line (PMID 31157476)
- alpha-Tocopherol inhibits the reaction [Hydrogen Peroxide results in increased lipid catabolic process], in Human Umbilical Vein Endothelial Cells (PMID 21601209)
- Ascorbic Acid inhibits the reaction [[Hydrogen Peroxide affects lipid catabolic process] which results in increased abundance of 4-hydroxy-2-nonenal], in Fibroblasts, Cells, Cultured (PMID 28285367)
- Ascorbic Acid inhibits the reaction [[Hydrogen Peroxide affects lipid catabolic process] which results in increased abundance of Malondialdehyde], in Fibroblasts, Cells, Cultured (PMID 28285367)
- Ascorbic Acid inhibits the reaction [[Hydrogen Peroxide affects lipid catabolic process] which results in increased abundance of Malondialdehyde], in Odontoblasts, Cell Line (PMID 33248029)
- EUK-134 inhibits the reaction [Hydrogen Peroxide results in increased lipid catabolic process], in Brain, Cell Line, Tumor (PMID 25005833)
- [ferrous sulfate co-treated with Hydrogen Peroxide] results in increased lipid catabolic process, in Plasma (PMID 27923645)
- Hydrogen Peroxide affects lipid catabolic process, in Retinal Pigment Epithelium, Cell Line (PMID 31157476)
- Hydrogen Peroxide affects lipid catabolic process, in THP-1 Cells (PMID 32022557)
- Hydrogen Peroxide affects lipid catabolic process, in Fibroblasts, Cells, Cultured (PMID 28285367)
- Hydrogen Peroxide affects lipid catabolic process, in Odontoblasts, Cell Line (PMID 33248029)
- Hydrogen Peroxide affects lipid catabolic process, in Blood Platelets (PMID 33662508)
- [Hydrogen Peroxide affects lipid catabolic process] which results in increased abundance of 4-hydroxy-2-nonenal, in Fibroblasts, Cells, Cultured (PMID 28285367)
- [Hydrogen Peroxide affects lipid catabolic process] which results in increased abundance of Lipid Peroxides, in THP-1 Cells (PMID 32022557)
- [Hydrogen Peroxide affects lipid catabolic process] which results in increased abundance of Lipid Peroxides, in Blood Platelets (PMID 33662508)
- [Hydrogen Peroxide affects lipid catabolic process] which results in increased abundance of Malondialdehyde, in Retinal Pigment Epithelium, Cell Line (PMID 31157476)
- [Hydrogen Peroxide affects lipid catabolic process] which results in increased abundance of Malondialdehyde, in Fibroblasts, Cells, Cultured (PMID 28285367)
- [Hydrogen Peroxide affects lipid catabolic process] which results in increased abundance of Malondialdehyde, in Odontoblasts, Cell Line (PMID 33248029)
- Hydrogen Peroxide results in increased lipid catabolic process, in Brain, Cell Line, Tumor (PMID 25005833, 25108166)
- Hydrogen Peroxide results in increased lipid catabolic process, in Human Umbilical Vein Endothelial Cells (PMID 21601209)
- Hydrogen Peroxide results in increased lipid catabolic process, in Plasma (PMID 27923645)
- Hydrogen Peroxide results in increased lipid catabolic process, in Retinal Pigment Epithelium, Cell Line (PMID 29274434)
- Hydrogen Peroxide results in increased lipid catabolic process, in Retinal Pigment Epithelium, Cell Line, Transformed (PMID 29687528)
- Hydrogen Peroxide results in increased lipid catabolic process, in Neurons, Cell Line, Tumor (PMID 31173752, 31306736)
- Hydrogen Peroxide results in increased lipid catabolic process, in HEK293 Cells (PMID 31112013)
- Hydrogen Peroxide results in increased lipid catabolic process, in Neurons, Cell Line, Tumor, Mitochondrial Membranes (PMID 31306736)
- kahweol inhibits the reaction [Hydrogen Peroxide results in increased lipid catabolic process], in Neurons, Cell Line, Tumor (PMID 31306736)
- kahweol inhibits the reaction [Hydrogen Peroxide results in increased lipid catabolic process], in Neurons, Cell Line, Tumor, Mitochondrial Membranes (PMID 31306736)
- Liraglutide inhibits the reaction [Hydrogen Peroxide results in increased lipid catabolic process], in Neurons, Cell Line, Tumor (PMID 31173752)
- luteolin-7-glucoside inhibits the reaction [[Hydrogen Peroxide affects lipid catabolic process] which results in increased abundance of Malondialdehyde], in Retinal Pigment Epithelium, Cell Line (PMID 31157476)
- NFE2L2 protein affects the reaction [kahweol inhibits the reaction [Hydrogen Peroxide results in increased lipid catabolic process]], in Neurons, Cell Line, Tumor, Mitochondrial Membranes (PMID 31306736)
- nobiletin inhibits the reaction [Hydrogen Peroxide results in increased lipid catabolic process], in Retinal Pigment Epithelium, Cell Line, Transformed (PMID 29687528)
- Plant Extracts inhibits the reaction [[ferrous sulfate co-treated with Hydrogen Peroxide] results in increased lipid catabolic process], in Plasma (PMID 27923645)
- Plant Extracts inhibits the reaction [Hydrogen Peroxide results in increased lipid catabolic process], in Plasma (PMID 27923645)
- Quercetin inhibits the reaction [Hydrogen Peroxide results in increased lipid catabolic process], in Human Umbilical Vein Endothelial Cells (PMID 21601209)
- Quercetin inhibits the reaction [Hydrogen Peroxide results in increased lipid catabolic process], in Brain, Cell Line, Tumor (PMID 25108166)
- Saponins inhibits the reaction [Hydrogen Peroxide results in increased lipid catabolic process], in Retinal Pigment Epithelium, Cell Line (PMID 29274434)
- Wortmannin inhibits the reaction [Liraglutide inhibits the reaction [Hydrogen Peroxide results in increased lipid catabolic process]], in Neurons, Cell Line, Tumor (PMID 31173752)
- Hydrogen Peroxide results in increased lipid droplet formation, in Eye, Orbit, Fibroblasts, Cells, Cultured (PMID 31705858)
- NFE2L2 protein affects the reaction [polydatin inhibits the reaction [Hydrogen Peroxide results in increased lipid droplet formation]], in Eye, Orbit, Fibroblasts, Cells, Cultured (PMID 31705858)
- polydatin inhibits the reaction [Hydrogen Peroxide results in increased lipid droplet formation], in Eye, Orbit, Fibroblasts, Cells, Cultured (PMID 31705858)
- Hydrogen Peroxide affects lipid metabolic process, in Myocytes, Cardiac, Cell Line, Transformed (PMID 35227738)
- [Hydrogen Peroxide affects lipid metabolic process] which results in increased abundance of 2-methylbutanoic acid, in Myocytes, Cardiac, Cell Line, Transformed (PMID 35227738)
- [Hydrogen Peroxide affects lipid metabolic process] which results in increased abundance of isocaproic acid, in Myocytes, Cardiac, Cell Line, Transformed (PMID 35227738)
- [Hydrogen Peroxide affects lipid metabolic process] which results in increased abundance of lauric acid, in Myocytes, Cardiac, Cell Line, Transformed (PMID 35227738)
- 3-benzyl-7-(2-benzoxazolyl)thio-1,2,3-triazolo(4,5-d)pyrimidine inhibits the reaction [Hydrogen Peroxide results in increased lipid oxidation], in Caco-2 Cells (PMID 29854080)
- 3-benzyl-7-(2-benzoxazolyl)thio-1,2,3-triazolo(4,5-d)pyrimidine inhibits the reaction [[Hydrogen Peroxide results in increased lipid oxidation] which results in increased abundance of Malondialdehyde], in Caco-2 Cells (PMID 29854080)
- Acetylcysteine inhibits the reaction [Hydrogen Peroxide results in increased lipid oxidation], in Caco-2 Cells (PMID 29854080)
- Acetylcysteine inhibits the reaction [[Hydrogen Peroxide results in increased lipid oxidation] which results in increased abundance of Malondialdehyde], in Caco-2 Cells (PMID 29854080)
- Ascorbic Acid inhibits the reaction [Hydrogen Peroxide results in increased lipid oxidation], in Human Umbilical Vein Endothelial Cells (PMID 25305479)
- Ascorbic Acid inhibits the reaction [Hydrogen Peroxide results in increased lipid oxidation], in K562 Cells (PMID 21751221)
- Ascorbic Acid inhibits the reaction [[Hydrogen Peroxide results in increased lipid oxidation] which results in increased abundance of Malondialdehyde], in K562 Cells (PMID 21751221)
- Hydrogen Peroxide results in increased lipid oxidation, in Human Umbilical Vein Endothelial Cells (PMID 25305479, 37648050)
- Hydrogen Peroxide results in increased lipid oxidation, in HeLa Cells (PMID 25111876)
- Hydrogen Peroxide results in increased lipid oxidation, in Hep G2 Cells (PMID 25111876, 34655286)
- Hydrogen Peroxide results in increased lipid oxidation, in K562 Cells (PMID 21751221)
- Hydrogen Peroxide results in increased lipid oxidation, in Caco-2 Cells (PMID 29854080)
- Hydrogen Peroxide results in increased lipid oxidation, in HCT116 Cells (PMID 32312157)
- Hydrogen Peroxide results in increased lipid oxidation, in Granulosa Cells, Cell Line, Tumor (PMID 36114797)
- Hydrogen Peroxide results in increased lipid oxidation, in Trophoblasts, Cell Line (PMID 38574953)
- Hydrogen Peroxide results in increased lipid oxidation, in Jurkat Cells (PMID 38555047)
- [Hydrogen Peroxide results in increased lipid oxidation] which results in increased abundance of Malondialdehyde, in HeLa Cells (PMID 25111876)
- [Hydrogen Peroxide results in increased lipid oxidation] which results in increased abundance of Malondialdehyde, in Hep G2 Cells (PMID 25111876, 34655286)
- [Hydrogen Peroxide results in increased lipid oxidation] which results in increased abundance of Malondialdehyde, in K562 Cells (PMID 21751221)
- [Hydrogen Peroxide results in increased lipid oxidation] which results in increased abundance of Malondialdehyde, in Caco-2 Cells (PMID 29854080)
- [Hydrogen Peroxide results in increased lipid oxidation] which results in increased abundance of Malondialdehyde, in HCT116 Cells (PMID 32312157)
- [Hydrogen Peroxide results in increased lipid oxidation] which results in increased abundance of Malondialdehyde, in Granulosa Cells, Cell Line, Tumor (PMID 36114797)
- [Hydrogen Peroxide results in increased lipid oxidation] which results in increased abundance of Malondialdehyde, in Human Umbilical Vein Endothelial Cells (PMID 37648050)
- [Hydrogen Peroxide results in increased lipid oxidation] which results in increased abundance of Malondialdehyde, in Trophoblasts, Cell Line (PMID 38574953)
- [Hydrogen Peroxide results in increased lipid oxidation] which results in increased abundance of Malondialdehyde, in Jurkat Cells (PMID 38555047)
- IGF1 protein promotes the reaction [kurarinone inhibits the reaction [Hydrogen Peroxide results in increased lipid oxidation]], in Granulosa Cells, Cell Line, Tumor (PMID 36114797)
- IGF1 protein promotes the reaction [kurarinone inhibits the reaction [[Hydrogen Peroxide results in increased lipid oxidation] which results in increased abundance of Malondialdehyde]], in Granulosa Cells, Cell Line, Tumor (PMID 36114797)
- kurarinone inhibits the reaction [Hydrogen Peroxide results in increased lipid oxidation], in Granulosa Cells, Cell Line, Tumor (PMID 36114797)
- kurarinone inhibits the reaction [[Hydrogen Peroxide results in increased lipid oxidation] which results in increased abundance of Malondialdehyde], in Granulosa Cells, Cell Line, Tumor (PMID 36114797)
- Phosphocreatine inhibits the reaction [[Hydrogen Peroxide results in increased lipid oxidation] which results in increased abundance of Malondialdehyde], in Human Umbilical Vein Endothelial Cells (PMID 37648050)
- Plant Extracts inhibits the reaction [Hydrogen Peroxide results in increased lipid oxidation], in Human Umbilical Vein Endothelial Cells (PMID 25305479)
- Polysaccharides inhibits the reaction [Hydrogen Peroxide results in increased lipid oxidation], in Human Umbilical Vein Endothelial Cells (PMID 25305479)
- Quinic Acid analog inhibits the reaction [Hydrogen Peroxide results in increased lipid oxidation], in K562 Cells (PMID 21751221)
- Quinic Acid analog inhibits the reaction [[Hydrogen Peroxide results in increased lipid oxidation] which results in increased abundance of Malondialdehyde], in K562 Cells (PMID 21751221)
- Rutin inhibits the reaction [[Hydrogen Peroxide results in increased lipid oxidation] which results in increased abundance of Malondialdehyde], in Jurkat Cells (PMID 38555047)
- taxifolin inhibits the reaction [[Hydrogen Peroxide results in increased lipid oxidation] which results in increased abundance of Malondialdehyde], in Trophoblasts, Cell Line (PMID 38574953)
- Vitamin E inhibits the reaction [Hydrogen Peroxide results in increased lipid oxidation], in Caco-2 Cells (PMID 29854080)
- Vitamin E inhibits the reaction [[Hydrogen Peroxide results in increased lipid oxidation] which results in increased abundance of Malondialdehyde], in Caco-2 Cells (PMID 29854080)
- alpha-Tocopherol inhibits the reaction [Hydrogen Peroxide results in increased membrane lipid catabolic process], in Endothelium, Cells, Cultured (PMID 12566129)
- Cinnarizine inhibits the reaction [Hydrogen Peroxide results in increased membrane lipid catabolic process], in Erythrocytes (PMID 1998525)
- [Hydrogen Peroxide co-treated with Sodium Azide] results in increased membrane lipid catabolic process, in Erythrocytes (PMID 19029647)
- Hydrogen Peroxide results in increased membrane lipid catabolic process, in Erythrocytes (PMID 1998525, 8074069)
- Hydrogen Peroxide results in increased membrane lipid catabolic process, in Endothelium, Cells, Cultured (PMID 12566129)
- Hydrogen Peroxide results in increased membrane lipid catabolic process, in Cell Line, Tumor, Colon (PMID 15528046)
- Melatonin inhibits the reaction [[Hydrogen Peroxide co-treated with Sodium Azide] results in increased membrane lipid catabolic process], in Erythrocytes (PMID 19029647)
- Smoke promotes the reaction [Hydrogen Peroxide results in increased membrane lipid catabolic process], in Erythrocytes (PMID 8074069)
- Vitamin E inhibits the reaction [Smoke promotes the reaction [Hydrogen Peroxide results in increased membrane lipid catabolic process]], in Erythrocytes (PMID 8074069)
- Hydrogen Peroxide results in increased micronucleus organization, in B-Lymphocytes, Cell Line, Transformed (PMID 29110037)
- Hydrogen Peroxide results in increased microtubule cytoskeleton organization, in Caco-2 Cells, Microvessels, Cytoskeleton (PMID 21658250)
- [MSH2 protein results in increased mismatch repair] which results in increased susceptibility to Hydrogen Peroxide, in Precursor Cells, B-Lymphoid, Cell Line (PMID 31294882)
- Ascorbic Acid inhibits the reaction [Hydrogen Peroxide results in increased mitochondrial depolarization], in Odontoblasts, Cell Line, Mitochondria (PMID 33248029)
- astaxanthine inhibits the reaction [Hydrogen Peroxide results in increased mitochondrial depolarization], in Adipose Tissue, Mesenchymal Stem Cells, Cells, Cultured, Mitochondrial Membranes (PMID 33212048)
- Hydrogen Peroxide results in increased mitochondrial depolarization, in Odontoblasts, Cell Line, Mitochondria (PMID 33248029)
- Hydrogen Peroxide results in increased mitochondrial depolarization, in Adipose Tissue, Mesenchymal Stem Cells, Cells, Cultured, Mitochondrial Membranes (PMID 33212048)
- Hydrogen Peroxide results in increased mitochondrial depolarization, in Liver, Cell Line, Mitochondria (PMID 35202708)
- Hydrogen Peroxide results in decreased mitochondrial membrane organization, in Hep G2 Cells (PMID 34655286)
- Hydrogen Peroxide results in increased mitochondrial permeability transition pore complex, in Blood Platelets (PMID 33662508)
- Hydrogen Peroxide affects mitochondrion organization, in Liver, Cell Line, Mitochondria (PMID 35202708)
- Hydrogen Peroxide results in decreased NADH dehydrogenase (ubiquinone) activity, in Neurons, Cell Line, Tumor, Mitochondria (PMID 31306736)
- kahweol inhibits the reaction [Hydrogen Peroxide results in decreased NADH dehydrogenase (ubiquinone) activity], in Neurons, Cell Line, Tumor, Mitochondria (PMID 31306736)
- NFE2L2 protein affects the reaction [kahweol inhibits the reaction [Hydrogen Peroxide results in decreased NADH dehydrogenase (ubiquinone) activity]], in Neurons, Cell Line, Tumor, Mitochondria (PMID 31306736)
- Hydrogen Peroxide affects NAD metabolic process, in Myocytes, Cardiac, Cell Line, Transformed (PMID 35227738)
- [Hydrogen Peroxide affects NAD metabolic process] which results in decreased abundance of NAD, in Myocytes, Cardiac, Cell Line, Transformed (PMID 35227738)
- Ascorbic Acid inhibits the reaction [Hydrogen Peroxide results in increased NAD(P)H oxidase H2O2-forming activity], in Fibroblasts, Cells, Cultured (PMID 28285367)
- Hydrogen Peroxide results in increased NAD(P)H oxidase H2O2-forming activity, in Fibroblasts, Cells, Cultured (PMID 28285367)
- Hydrogen Peroxide results in increased NAD+-protein ADP-ribosyltransferase activity, in HeLa Cells (PMID 20820627)
- manganese chloride inhibits the reaction [Hydrogen Peroxide results in increased NAD+-protein ADP-ribosyltransferase activity], in HeLa Cells (PMID 20820627)
- Hydrogen Peroxide results in increased necrotic cell death, in HL-60 Cells (PMID 15878276)
- Hydrogen Peroxide results in increased necrotic cell death, in MCF-7 Cells (PMID 36807289)
- Hydrogen Peroxide results in increased necrotic cell death, in Breast, Cell Line, Tumor (PMID 36807289)
- kukoamine B inhibits the reaction [[Hydrogen Peroxide results in increased negative regulation of catalase activity] which results in decreased activity of CAT protein], in Neurons, Cell Line, Tumor (PMID 26164594)
- geniposide inhibits the reaction [Hydrogen Peroxide results in increased negative regulation of cell cycle process], in Hepatocytes (PMID 37940031)
- Hydrogen Peroxide results in increased negative regulation of cell cycle process, in Hepatocytes (PMID 37940031)
- gentian root extract inhibits the reaction [Hydrogen Peroxide results in increased negative regulation of cell growth], in Hep G2 Cells (PMID 37894611)
- Hydrogen Peroxide results in increased negative regulation of cell growth, in Hep G2 Cells (PMID 37894611)
- Hydrogen Peroxide results in increased negative regulation of cell migration, in Endothelial Progenitor Cells, Cells, Cultured (PMID 30139380)
- Hydrogen Peroxide results in increased negative regulation of cell migration, in Human Umbilical Vein Endothelial Cells, Cells, Cultured (PMID 37126988)
- N-(oxo-5,6-dihydrophenanthridin-2-yl)-N,N-dimethylacetamide hydrochloride inhibits the reaction [Hydrogen Peroxide results in increased negative regulation of cell migration], in Endothelial Progenitor Cells, Cells, Cultured (PMID 30139380)
- nuciferine inhibits the reaction [Hydrogen Peroxide results in increased negative regulation of cell migration], in Human Umbilical Vein Endothelial Cells, Cells, Cultured (PMID 37126988)
- SIRT1 protein promotes the reaction [N-(oxo-5,6-dihydrophenanthridin-2-yl)-N,N-dimethylacetamide hydrochloride inhibits the reaction [Hydrogen Peroxide results in increased negative regulation of cell migration]], in Endothelial Progenitor Cells, Cells, Cultured (PMID 30139380)
- bergenin inhibits the reaction [Hydrogen Peroxide results in increased negative regulation of cell population proliferation], in Nucleus Pulposus, Cells, Cultured (PMID 34499403)
- epigallocatechin gallate promotes the reaction [Warfarin inhibits the reaction [Hydrogen Peroxide results in increased negative regulation of cell population proliferation]], in Human Umbilical Vein Endothelial Cells (PMID 36162953)
- Flufenamic Acid inhibits the reaction [Hydrogen Peroxide results in increased negative regulation of cell population proliferation], in Neural Stem Cells, Cell Line, Tumor (PMID 27957685)
- geniposide inhibits the reaction [Hydrogen Peroxide results in increased negative regulation of cell population proliferation], in Hepatocytes (PMID 37940031)
- HIF1A protein promotes the reaction [epigallocatechin gallate promotes the reaction [Warfarin inhibits the reaction [Hydrogen Peroxide results in increased negative regulation of cell population proliferation]]], in Human Umbilical Vein Endothelial Cells (PMID 36162953)
- Hydrogen Peroxide results in increased negative regulation of cell population proliferation, in Retinal Pigment Epithelium, Cell Line (PMID 30404999)
- Hydrogen Peroxide results in increased negative regulation of cell population proliferation, in HEK293 Cells (PMID 29581108)
- Hydrogen Peroxide results in increased negative regulation of cell population proliferation, in Neural Stem Cells, Cell Line, Tumor (PMID 27624276, 27957685)
- Hydrogen Peroxide results in increased negative regulation of cell population proliferation, in Endothelial Progenitor Cells, Cells, Cultured (PMID 30139380)
- Hydrogen Peroxide results in increased negative regulation of cell population proliferation, in Human Umbilical Vein Endothelial Cells (PMID 18239155, 36162953)
- Hydrogen Peroxide results in increased negative regulation of cell population proliferation, in Precursor Cells, B-Lymphoid, Cell Line (PMID 31294882)
- Hydrogen Peroxide results in increased negative regulation of cell population proliferation, in Lymphoid Progenitor Cells, Cell Line, Tumor (PMID 34196753)
- Hydrogen Peroxide results in increased negative regulation of cell population proliferation, in Nucleus Pulposus, Cells, Cultured (PMID 34499403)
- Hydrogen Peroxide results in increased negative regulation of cell population proliferation, in Hepatocytes (PMID 37940031)
- Hydrogen Peroxide results in increased negative regulation of cell population proliferation, in Human Umbilical Vein Endothelial Cells, Cells, Cultured (PMID 37126988)
- Melatonin inhibits the reaction [Hydrogen Peroxide results in increased negative regulation of cell population proliferation], in Retinal Pigment Epithelium, Cell Line (PMID 30404999)
- N-(oxo-5,6-dihydrophenanthridin-2-yl)-N,N-dimethylacetamide hydrochloride inhibits the reaction [Hydrogen Peroxide results in increased negative regulation of cell population proliferation], in Endothelial Progenitor Cells, Cells, Cultured (PMID 30139380)
- N-(oxo-5,6-dihydrophenanthridin-2-yl)-N,N-dimethylacetamide hydrochloride inhibits the reaction [Hydrogen Peroxide results in increased negative regulation of cell population proliferation], in Human Umbilical Vein Endothelial Cells (PMID 18239155)
- nuciferine inhibits the reaction [Hydrogen Peroxide results in increased negative regulation of cell population proliferation], in Human Umbilical Vein Endothelial Cells, Cells, Cultured (PMID 37126988)
- PARP1 protein promotes the reaction [Hydrogen Peroxide results in increased negative regulation of cell population proliferation], in Human Umbilical Vein Endothelial Cells (PMID 18239155)
- PPARG protein promotes the reaction [bergenin inhibits the reaction [Hydrogen Peroxide results in increased negative regulation of cell population proliferation]], in Nucleus Pulposus, Cells, Cultured (PMID 34499403)
- SIRT1 protein promotes the reaction [N-(oxo-5,6-dihydrophenanthridin-2-yl)-N,N-dimethylacetamide hydrochloride inhibits the reaction [Hydrogen Peroxide results in increased negative regulation of cell population proliferation]], in Endothelial Progenitor Cells, Cells, Cultured (PMID 30139380)
- SU 1498 promotes the reaction [Hydrogen Peroxide results in increased negative regulation of cell population proliferation], in Human Umbilical Vein Endothelial Cells (PMID 18239155)
- Hydrogen Peroxide results in increased negative regulation of cellular metabolic process, in HaCaT Cells (PMID 36063024)
- [Hydrogen Peroxide affects the activity of SOD1 protein] which results in increased negative regulation of DNA binding, in HeLa Cells (PMID 31162603)
- Hydrogen Peroxide results in increased negative regulation of endothelial tube morphogenesis, in Endothelial Progenitor Cells, Cells, Cultured (PMID 30139380)
- N-(oxo-5,6-dihydrophenanthridin-2-yl)-N,N-dimethylacetamide hydrochloride inhibits the reaction [Hydrogen Peroxide results in increased negative regulation of endothelial tube morphogenesis], in Endothelial Progenitor Cells, Cells, Cultured (PMID 30139380)
